Pathway: pentose phosphate pathway
Organism: Vibrio atlanticus (strain LGP32) (Vibrio splendidus (strain Mel32))

Class: Carbohydrate degradation

Sub-pathway: D-ribose 5-phosphate from D-ribulose 5-phosphate (non-oxidative stage)
Step 1 of 1: Ribose-5-phosphate isomerase A, gene rpiA (VS_2639), UniProt B7VK98, EC 5.3.1.6
  aldehydo-D-ribose 5-phosphate = D-ribulose 5-phosphate [RHEA:14657]
  Evidence for the pathway: by sequence model
